Curated chemical-gene interactions, Comparative Toxicogenomics Database (part 6 of 15)
Organism: Homo sapiens

- [[the compound co-treated with 1-Butanol] results in increased abundance of [Particulate Matter co-treated with Polycyclic Aromatic Hydrocarbons]] which results in increased expression of FST mRNA (PMID 29432896)
- [[the compound co-treated with Ethanol] results in increased abundance of [Particulate Matter co-treated with Polycyclic Aromatic Hydrocarbons]] which results in increased expression of FST mRNA (PMID 29432896)
- [[the compound co-treated with isobutyl alcohol] results in increased abundance of [Particulate Matter co-treated with Polycyclic Aromatic Hydrocarbons]] which results in increased expression of FST mRNA (PMID 29432896)
- [the compound results in increased abundance of [Particulate Matter co-treated with Polycyclic Aromatic Hydrocarbons]] which results in increased expression of FST mRNA (PMID 29432896)
- [[the compound co-treated with Ethanol] results in increased abundance of [Particulate Matter co-treated with Polycyclic Aromatic Hydrocarbons]] which results in increased expression of FSTL1 mRNA (PMID 29432896)
- [the compound results in increased abundance of [Particulate Matter co-treated with Polycyclic Aromatic Hydrocarbons]] which results in increased expression of FSTL1 mRNA (PMID 29432896)
- [[the compound co-treated with 1-Butanol] results in increased abundance of [Particulate Matter co-treated with Polycyclic Aromatic Hydrocarbons]] which results in increased expression of FSTL3 mRNA (PMID 29432896)
- [[the compound co-treated with isobutyl alcohol] results in increased abundance of [Particulate Matter co-treated with Polycyclic Aromatic Hydrocarbons]] which results in increased expression of FTSJ1 mRNA (PMID 29432896)
- [the compound results in increased abundance of [Particulate Matter co-treated with Polycyclic Aromatic Hydrocarbons]] which results in increased expression of FTSJ1 mRNA (PMID 29432896)
- [[the compound co-treated with Ethanol] results in increased abundance of [Particulate Matter co-treated with Polycyclic Aromatic Hydrocarbons]] which results in decreased expression of FXR1 mRNA (PMID 29432896)
- [the compound results in increased abundance of [Particulate Matter co-treated with Polycyclic Aromatic Hydrocarbons]] which results in decreased expression of FXR1 mRNA (PMID 29432896)
- [[the compound co-treated with 1-Butanol] results in increased abundance of [Particulate Matter co-treated with Polycyclic Aromatic Hydrocarbons]] which results in increased expression of FXYD5 mRNA (PMID 29432896)
- [[the compound co-treated with 1-Butanol] results in increased abundance of [Particulate Matter co-treated with Polycyclic Aromatic Hydrocarbons]] which results in increased expression of G0S2 mRNA (PMID 29432896)
- [[the compound co-treated with Ethanol] results in increased abundance of [Particulate Matter co-treated with Polycyclic Aromatic Hydrocarbons]] which results in increased expression of G6PC3 mRNA (PMID 29432896)
- [[the compound co-treated with 1-Butanol] results in increased abundance of [Particulate Matter co-treated with Polycyclic Aromatic Hydrocarbons]] which results in increased expression of GADD45A mRNA (PMID 29432896)
- [[the compound co-treated with Ethanol] results in increased abundance of [Particulate Matter co-treated with Polycyclic Aromatic Hydrocarbons]] which results in increased expression of GADD45A mRNA (PMID 29432896)
- [[the compound co-treated with isobutyl alcohol] results in increased abundance of [Particulate Matter co-treated with Polycyclic Aromatic Hydrocarbons]] which results in increased expression of GADD45A mRNA (PMID 29432896)
- [the compound results in increased abundance of [Particulate Matter co-treated with Polycyclic Aromatic Hydrocarbons]] which results in increased expression of GADD45A mRNA (PMID 29432896)
- [[the compound co-treated with 1-Butanol] results in increased abundance of [Particulate Matter co-treated with Polycyclic Aromatic Hydrocarbons]] which results in increased expression of GADD45B mRNA (PMID 29432896)
- [[the compound co-treated with isobutyl alcohol] results in increased abundance of [Particulate Matter co-treated with Polycyclic Aromatic Hydrocarbons]] which results in decreased expression of GALNT11 mRNA (PMID 29432896)
- [the compound results in increased abundance of [Particulate Matter co-treated with Polycyclic Aromatic Hydrocarbons]] which results in increased expression of GARS1 mRNA (PMID 29432896)
- [[the compound co-treated with 1-Butanol] results in increased abundance of [Particulate Matter co-treated with Polycyclic Aromatic Hydrocarbons]] which results in decreased expression of GAS1 mRNA (PMID 29432896)
- [[the compound co-treated with Ethanol] results in increased abundance of [Particulate Matter co-treated with Polycyclic Aromatic Hydrocarbons]] which results in decreased expression of GAS1 mRNA (PMID 29432896)
- [the compound results in increased abundance of [Particulate Matter co-treated with Polycyclic Aromatic Hydrocarbons]] which results in decreased expression of GAS1 mRNA (PMID 29432896)
- [[the compound co-treated with 1-Butanol] results in increased abundance of [Particulate Matter co-treated with Polycyclic Aromatic Hydrocarbons]] which results in increased expression of GAS6 mRNA (PMID 29432896)
- [[the compound co-treated with Ethanol] results in increased abundance of [Particulate Matter co-treated with Polycyclic Aromatic Hydrocarbons]] which results in increased expression of GAS6 mRNA (PMID 29432896)
- [[the compound co-treated with Ethanol] results in increased abundance of [Particulate Matter co-treated with Polycyclic Aromatic Hydrocarbons]] which results in increased expression of GATD1 mRNA (PMID 29432896)
- [[the compound co-treated with 1-Butanol] results in increased abundance of [Particulate Matter co-treated with Polycyclic Aromatic Hydrocarbons]] which results in increased expression of GBP1 mRNA (PMID 29432896)
- [[the compound co-treated with isobutyl alcohol] results in increased abundance of [Particulate Matter co-treated with Polycyclic Aromatic Hydrocarbons]] which results in increased expression of GBP1 mRNA (PMID 29432896)
- [[the compound co-treated with 1-Butanol] results in increased abundance of [Particulate Matter co-treated with Polycyclic Aromatic Hydrocarbons]] which results in increased expression of GCLM mRNA (PMID 29432896)
- [[the compound co-treated with 1-Butanol] results in increased abundance of [Particulate Matter co-treated with Polycyclic Aromatic Hydrocarbons]] which results in increased expression of GDF15 mRNA (PMID 29432896)
- [the compound results in increased abundance of [Particulate Matter co-treated with Polycyclic Aromatic Hydrocarbons]] which results in increased expression of GDF15 mRNA (PMID 29432896)
- [[the compound co-treated with 1-Butanol] results in increased abundance of [Particulate Matter co-treated with Polycyclic Aromatic Hydrocarbons]] which results in increased expression of GIPC1 mRNA (PMID 29432896)
- [[the compound co-treated with 1-Butanol] results in increased abundance of [Particulate Matter co-treated with Polycyclic Aromatic Hydrocarbons]] which results in increased expression of GJB2 mRNA (PMID 29432896)
- [[the compound co-treated with isobutyl alcohol] results in increased abundance of [Particulate Matter co-treated with Polycyclic Aromatic Hydrocarbons]] which results in increased expression of GJB2 mRNA (PMID 29432896)
- [the compound results in increased abundance of [Particulate Matter co-treated with Polycyclic Aromatic Hydrocarbons]] which results in increased expression of GJB2 mRNA (PMID 29432896)
- [the compound results in increased abundance of [Particulate Matter co-treated with Polycyclic Aromatic Hydrocarbons]] which results in increased expression of GJB3 mRNA (PMID 29432896)
- [[the compound co-treated with 1-Butanol] results in increased abundance of [Particulate Matter co-treated with Polycyclic Aromatic Hydrocarbons]] which results in increased expression of GLB1 mRNA (PMID 29432896)
- [the compound results in increased abundance of [Particulate Matter co-treated with Polycyclic Aromatic Hydrocarbons]] which results in increased expression of GLB1 mRNA (PMID 29432896)
- [[the compound co-treated with 1-Butanol] results in increased abundance of [Particulate Matter co-treated with Polycyclic Aromatic Hydrocarbons]] which results in increased expression of GLDC mRNA (PMID 29432896)
- [[the compound co-treated with Ethanol] results in increased abundance of [Particulate Matter co-treated with Polycyclic Aromatic Hydrocarbons]] which results in increased expression of GLDC mRNA (PMID 29432896)
- [[the compound co-treated with isobutyl alcohol] results in increased abundance of [Particulate Matter co-treated with Polycyclic Aromatic Hydrocarbons]] which results in increased expression of GLDC mRNA (PMID 29432896)
- [the compound results in increased abundance of [Particulate Matter co-treated with Polycyclic Aromatic Hydrocarbons]] which results in increased expression of GLDC mRNA (PMID 29432896)
- [[the compound co-treated with 1-Butanol] results in increased abundance of [Particulate Matter co-treated with Polycyclic Aromatic Hydrocarbons]] which results in increased expression of GLIPR1 mRNA (PMID 29432896)
- [[the compound co-treated with Ethanol] results in increased abundance of [Particulate Matter co-treated with Polycyclic Aromatic Hydrocarbons]] which results in increased expression of GLIPR1 mRNA (PMID 29432896)
- [[the compound co-treated with 1-Butanol] results in increased abundance of [Particulate Matter co-treated with Polycyclic Aromatic Hydrocarbons]] which results in decreased expression of GLIPR2 mRNA (PMID 29432896)
- [[the compound co-treated with isobutyl alcohol] results in increased abundance of [Particulate Matter co-treated with Polycyclic Aromatic Hydrocarbons]] which results in decreased expression of GLIPR2 mRNA (PMID 29432896)
- [[the compound co-treated with 1-Butanol] results in increased abundance of [Particulate Matter co-treated with Polycyclic Aromatic Hydrocarbons]] which results in decreased expression of GLIS3 mRNA (PMID 29432896)
- [[the compound co-treated with Ethanol] results in increased abundance of [Particulate Matter co-treated with Polycyclic Aromatic Hydrocarbons]] which results in decreased expression of GLIS3 mRNA (PMID 29432896)
- [[the compound co-treated with isobutyl alcohol] results in increased abundance of [Particulate Matter co-treated with Polycyclic Aromatic Hydrocarbons]] which results in decreased expression of GLIS3 mRNA (PMID 29432896)
- [the compound results in increased abundance of [Particulate Matter co-treated with Polycyclic Aromatic Hydrocarbons]] which results in decreased expression of GLIS3 mRNA (PMID 29432896)
- [[the compound co-treated with isobutyl alcohol] results in increased abundance of [Particulate Matter co-treated with Polycyclic Aromatic Hydrocarbons]] which results in decreased expression of GLMP mRNA (PMID 29432896)
- [[the compound co-treated with 1-Butanol] results in increased abundance of [Particulate Matter co-treated with Polycyclic Aromatic Hydrocarbons]] which results in decreased expression of GLRX mRNA (PMID 29432896)
- [[the compound co-treated with Ethanol] results in increased abundance of [Particulate Matter co-treated with Polycyclic Aromatic Hydrocarbons]] which results in decreased expression of GLRX mRNA (PMID 29432896)
- [[the compound co-treated with isobutyl alcohol] results in increased abundance of [Particulate Matter co-treated with Polycyclic Aromatic Hydrocarbons]] which results in decreased expression of GLRX mRNA (PMID 29432896)
- [the compound results in increased abundance of [Particulate Matter co-treated with Polycyclic Aromatic Hydrocarbons]] which results in decreased expression of GLRX mRNA (PMID 29432896)
- [[the compound co-treated with 1-Butanol] results in increased abundance of [Particulate Matter co-treated with Polycyclic Aromatic Hydrocarbons]] which results in decreased expression of GMFB mRNA (PMID 29432896)
- [[the compound co-treated with 1-Butanol] results in increased abundance of [Particulate Matter co-treated with Polycyclic Aromatic Hydrocarbons]] which results in increased expression of GNA11 mRNA (PMID 29432896)
- [[the compound co-treated with 1-Butanol] results in increased abundance of [Particulate Matter co-treated with Polycyclic Aromatic Hydrocarbons]] which results in increased expression of GNA15 mRNA (PMID 29432896)
- [[the compound co-treated with 1-Butanol] results in increased abundance of [Particulate Matter co-treated with Polycyclic Aromatic Hydrocarbons]] which results in increased expression of GNAI2 mRNA (PMID 29432896)
- [[the compound co-treated with isobutyl alcohol] results in increased abundance of [Particulate Matter co-treated with Polycyclic Aromatic Hydrocarbons]] which results in decreased expression of GNG10 mRNA (PMID 29432896)
- [[the compound co-treated with Ethanol] results in increased abundance of [Particulate Matter co-treated with Polycyclic Aromatic Hydrocarbons]] which results in decreased expression of GOT1 mRNA (PMID 29432896)
- [[the compound co-treated with 1-Butanol] results in increased abundance of [Particulate Matter co-treated with Polycyclic Aromatic Hydrocarbons]] which results in increased expression of GPC1 mRNA (PMID 29432896)
- [[the compound co-treated with Ethanol] results in increased abundance of [Particulate Matter co-treated with Polycyclic Aromatic Hydrocarbons]] which results in increased expression of GPC1 mRNA (PMID 29432896)
- [[the compound co-treated with isobutyl alcohol] results in increased abundance of [Particulate Matter co-treated with Polycyclic Aromatic Hydrocarbons]] which results in increased expression of GPC1 mRNA (PMID 29432896)
- [the compound results in increased abundance of [Particulate Matter co-treated with Polycyclic Aromatic Hydrocarbons]] which results in increased expression of GPC1 mRNA (PMID 29432896)
- [[the compound co-treated with isobutyl alcohol] results in increased abundance of [Particulate Matter co-treated with Polycyclic Aromatic Hydrocarbons]] which results in decreased expression of GPD1L mRNA (PMID 29432896)
- [[the compound co-treated with isobutyl alcohol] results in increased abundance of [Particulate Matter co-treated with Polycyclic Aromatic Hydrocarbons]] which results in decreased expression of GPR137 mRNA (PMID 29432896)
- [[the compound co-treated with 1-Butanol] results in increased abundance of [Particulate Matter co-treated with Polycyclic Aromatic Hydrocarbons]] which results in decreased expression of GPR162 mRNA (PMID 29432896)
- [[the compound co-treated with Ethanol] results in increased abundance of [Particulate Matter co-treated with Polycyclic Aromatic Hydrocarbons]] which results in decreased expression of GPR162 mRNA (PMID 29432896)
- [[the compound co-treated with 1-Butanol] results in increased abundance of [Particulate Matter co-treated with Polycyclic Aromatic Hydrocarbons]] which results in increased expression of GPRC5A mRNA (PMID 29432896)
- [[the compound co-treated with Ethanol] results in increased abundance of [Particulate Matter co-treated with Polycyclic Aromatic Hydrocarbons]] which results in increased expression of GPS2 mRNA (PMID 29432896)
- [[the compound co-treated with 1-Butanol] results in increased abundance of [Particulate Matter co-treated with Polycyclic Aromatic Hydrocarbons]] which results in increased expression of GPT2 mRNA (PMID 29432896)
- [[the compound co-treated with Ethanol] results in increased abundance of [Particulate Matter co-treated with Polycyclic Aromatic Hydrocarbons]] which results in increased expression of GPT2 mRNA (PMID 29432896)
- [the compound results in increased abundance of [Particulate Matter co-treated with Polycyclic Aromatic Hydrocarbons]] which results in increased expression of GPT2 mRNA (PMID 29432896)
- [[the compound co-treated with Ethanol] results in increased abundance of [Particulate Matter co-treated with Polycyclic Aromatic Hydrocarbons]] which results in increased expression of GPX1P1 mRNA (PMID 29432896)
- [[the compound co-treated with Ethanol] results in increased abundance of [Particulate Matter co-treated with Polycyclic Aromatic Hydrocarbons]] which results in increased expression of GPX3 mRNA (PMID 29432896)
- [[the compound co-treated with 1-Butanol] results in increased abundance of [Particulate Matter co-treated with Polycyclic Aromatic Hydrocarbons]] which results in increased expression of GPX4 mRNA (PMID 29432896)
- [[the compound co-treated with 1-Butanol] results in increased abundance of [Particulate Matter co-treated with Polycyclic Aromatic Hydrocarbons]] which results in increased expression of GREM1 mRNA (PMID 29432896)
- [[the compound co-treated with Ethanol] results in increased abundance of [Particulate Matter co-treated with Polycyclic Aromatic Hydrocarbons]] which results in increased expression of GREM1 mRNA (PMID 29432896)
- [the compound results in increased abundance of [Particulate Matter co-treated with Polycyclic Aromatic Hydrocarbons]] which results in increased expression of GREM1 mRNA (PMID 29432896)
- [[the compound co-treated with 1-Butanol] results in increased abundance of [Particulate Matter co-treated with Polycyclic Aromatic Hydrocarbons]] which results in increased expression of GRN mRNA (PMID 29432896)
- [[the compound co-treated with 1-Butanol] results in increased abundance of [Particulate Matter co-treated with Polycyclic Aromatic Hydrocarbons]] which results in increased expression of GRPEL1 mRNA (PMID 29432896)
- [[the compound co-treated with isobutyl alcohol] results in increased abundance of [Particulate Matter co-treated with Polycyclic Aromatic Hydrocarbons]] which results in increased expression of GRPEL1 mRNA (PMID 29432896)
- [[the compound co-treated with 1-Butanol] results in increased abundance of [Particulate Matter co-treated with Polycyclic Aromatic Hydrocarbons]] which results in increased expression of GSS mRNA (PMID 29432896)
- [[the compound co-treated with isobutyl alcohol] results in increased abundance of [Particulate Matter co-treated with Polycyclic Aromatic Hydrocarbons]] which results in decreased expression of GTF2B mRNA (PMID 29432896)
- [[the compound co-treated with 1-Butanol] results in increased abundance of [Particulate Matter co-treated with Polycyclic Aromatic Hydrocarbons]] which results in increased expression of GTF2F1 mRNA (PMID 29432896)
- [[the compound co-treated with isobutyl alcohol] results in increased abundance of [Particulate Matter co-treated with Polycyclic Aromatic Hydrocarbons]] which results in decreased expression of GTF2F1 mRNA (PMID 29432896)
- [[the compound co-treated with Ethanol] results in increased abundance of [Particulate Matter co-treated with Polycyclic Aromatic Hydrocarbons]] which results in decreased expression of GTF2H5 mRNA (PMID 29432896)
- [[the compound co-treated with isobutyl alcohol] results in increased abundance of [Particulate Matter co-treated with Polycyclic Aromatic Hydrocarbons]] which results in decreased expression of GTPBP4 mRNA (PMID 29432896)
- [[the compound co-treated with Ethanol] results in increased abundance of [Particulate Matter co-treated with Polycyclic Aromatic Hydrocarbons]] which results in increased expression of GUK1 mRNA (PMID 29432896)
- [[the compound co-treated with isobutyl alcohol] results in increased abundance of [Particulate Matter co-treated with Polycyclic Aromatic Hydrocarbons]] which results in decreased expression of GYPC mRNA (PMID 29432896)
- [[the compound co-treated with 1-Butanol] results in increased abundance of [Particulate Matter co-treated with Polycyclic Aromatic Hydrocarbons]] which results in increased expression of H1-10 mRNA (PMID 29432896)
- [the compound results in increased abundance of [Particulate Matter co-treated with Polycyclic Aromatic Hydrocarbons]] which results in increased expression of H19 mRNA (PMID 29432896)
- [[the compound co-treated with Ethanol] results in increased abundance of [Particulate Matter co-treated with Polycyclic Aromatic Hydrocarbons]] which results in increased expression of H2AJ mRNA (PMID 29432896)
- [the compound results in increased abundance of [Particulate Matter co-treated with Polycyclic Aromatic Hydrocarbons]] which results in increased expression of H2AJ mRNA (PMID 29432896)
- [the compound results in increased abundance of [Particulate Matter co-treated with Polycyclic Aromatic Hydrocarbons]] which results in increased expression of H3-3B mRNA (PMID 29432896)
- [[the compound co-treated with isobutyl alcohol] results in increased abundance of [Particulate Matter co-treated with Polycyclic Aromatic Hydrocarbons]] which results in decreased expression of H3P16 mRNA (PMID 29432896)
- [the compound results in increased abundance of [Particulate Matter co-treated with Polycyclic Aromatic Hydrocarbons]] which results in decreased expression of H3P16 mRNA (PMID 29432896)
- [the compound results in increased abundance of [Particulate Matter co-treated with Polycyclic Aromatic Hydrocarbons]] which results in decreased expression of HACD4 mRNA (PMID 29432896)
- [[the compound co-treated with 1-Butanol] results in increased abundance of [Particulate Matter co-treated with Polycyclic Aromatic Hydrocarbons]] which results in increased expression of HAS3 mRNA (PMID 29432896)
- [[the compound co-treated with Ethanol] results in increased abundance of [Particulate Matter co-treated with Polycyclic Aromatic Hydrocarbons]] which results in increased expression of HAS3 mRNA (PMID 29432896)
- [the compound results in increased abundance of [Particulate Matter co-treated with Polycyclic Aromatic Hydrocarbons]] which results in increased expression of HAS3 mRNA (PMID 29432896)
- [[the compound co-treated with Ethanol] results in increased abundance of [Particulate Matter co-treated with Polycyclic Aromatic Hydrocarbons]] which results in increased expression of HAX1 mRNA (PMID 29432896)
- [[the compound co-treated with 1-Butanol] results in increased abundance of [Particulate Matter co-treated with Polycyclic Aromatic Hydrocarbons]] which results in increased expression of HBEGF mRNA (PMID 29432896)
- [[the compound co-treated with Ethanol] results in increased abundance of [Particulate Matter co-treated with Polycyclic Aromatic Hydrocarbons]] which results in increased expression of HBEGF mRNA (PMID 29432896)
- [the compound results in increased abundance of [Particulate Matter co-treated with Polycyclic Aromatic Hydrocarbons]] which results in increased expression of HBEGF mRNA (PMID 29432896)
- [[the compound co-treated with 1-Butanol] results in increased abundance of [Particulate Matter co-treated with Polycyclic Aromatic Hydrocarbons]] which results in decreased expression of HCP5 mRNA (PMID 29432896)
- [[the compound co-treated with 1-Butanol] results in increased abundance of [Particulate Matter co-treated with Polycyclic Aromatic Hydrocarbons]] which results in decreased expression of HEATR3 mRNA (PMID 29432896)
- [[the compound co-treated with 1-Butanol] results in increased abundance of [Particulate Matter co-treated with Polycyclic Aromatic Hydrocarbons]] which results in increased expression of HERPUD1 mRNA (PMID 29432896)
- [[the compound co-treated with 1-Butanol] results in increased abundance of [Particulate Matter co-treated with Polycyclic Aromatic Hydrocarbons]] which results in increased expression of HES4 mRNA (PMID 29432896)
- [[the compound co-treated with 1-Butanol] results in increased abundance of [Particulate Matter co-treated with Polycyclic Aromatic Hydrocarbons]] which results in increased expression of HGS mRNA (PMID 29432896)
- [[the compound co-treated with 1-Butanol] results in increased abundance of [Particulate Matter co-treated with Polycyclic Aromatic Hydrocarbons]] which results in decreased expression of HIRIP3 mRNA (PMID 29432896)
- [[the compound co-treated with isobutyl alcohol] results in increased abundance of [Particulate Matter co-treated with Polycyclic Aromatic Hydrocarbons]] which results in decreased expression of HIRIP3 mRNA (PMID 29432896)
- [the compound results in increased abundance of [Particulate Matter co-treated with Polycyclic Aromatic Hydrocarbons]] which results in decreased expression of HIRIP3 mRNA (PMID 29432896)
- [[the compound co-treated with isobutyl alcohol] results in increased abundance of [Particulate Matter co-treated with Polycyclic Aromatic Hydrocarbons]] which results in decreased expression of HMGB1P10 mRNA (PMID 29432896)
- [[the compound co-treated with isobutyl alcohol] results in increased abundance of [Particulate Matter co-treated with Polycyclic Aromatic Hydrocarbons]] which results in decreased expression of HMGB3 mRNA (PMID 29432896)
- [the compound results in increased abundance of [Particulate Matter co-treated with Polycyclic Aromatic Hydrocarbons]] which results in decreased expression of HMGB3 mRNA (PMID 29432896)
- [[the compound co-treated with 1-Butanol] results in increased abundance of [Particulate Matter co-treated with Polycyclic Aromatic Hydrocarbons]] which results in decreased expression of HMGCR mRNA (PMID 29432896)
- [[the compound co-treated with Ethanol] results in increased abundance of [Particulate Matter co-treated with Polycyclic Aromatic Hydrocarbons]] which results in decreased expression of HMGCR mRNA (PMID 29432896)
- [[the compound co-treated with isobutyl alcohol] results in increased abundance of [Particulate Matter co-treated with Polycyclic Aromatic Hydrocarbons]] which results in decreased expression of HMGCR mRNA (PMID 29432896)
- [the compound results in increased abundance of [Particulate Matter co-treated with Polycyclic Aromatic Hydrocarbons]] which results in decreased expression of HMGCR mRNA (PMID 29432896)
- [[the compound co-treated with 1-Butanol] results in increased abundance of [Particulate Matter co-treated with Polycyclic Aromatic Hydrocarbons]] which results in decreased expression of HMGCS1 mRNA (PMID 29432896)
- [[the compound co-treated with Ethanol] results in increased abundance of [Particulate Matter co-treated with Polycyclic Aromatic Hydrocarbons]] which results in decreased expression of HMGCS1 mRNA (PMID 29432896)
- [[the compound co-treated with isobutyl alcohol] results in increased abundance of [Particulate Matter co-treated with Polycyclic Aromatic Hydrocarbons]] which results in decreased expression of HMGCS1 mRNA (PMID 29432896)
- [the compound results in increased abundance of [Particulate Matter co-treated with Polycyclic Aromatic Hydrocarbons]] which results in decreased expression of HMGCS1 mRNA (PMID 29432896)
- [[the compound co-treated with 1-Butanol] results in increased abundance of [Particulate Matter co-treated with Polycyclic Aromatic Hydrocarbons]] which results in increased expression of HMOX1 mRNA (PMID 29432896)
- [[the compound co-treated with 1-Butanol] results in increased abundance of [Particulate Matter co-treated with Polycyclic Aromatic Hydrocarbons]] which results in decreased expression of HMSD mRNA (PMID 29432896)
- [the compound results in increased abundance of [Particulate Matter co-treated with Polycyclic Aromatic Hydrocarbons]] which results in decreased expression of HNRNPA1 mRNA (PMID 29432896)
- [[the compound co-treated with 1-Butanol] results in increased abundance of [Particulate Matter co-treated with Polycyclic Aromatic Hydrocarbons]] which results in decreased expression of HNRNPA1P51 mRNA (PMID 29432896)
- [[the compound co-treated with 1-Butanol] results in increased abundance of [Particulate Matter co-treated with Polycyclic Aromatic Hydrocarbons]] which results in decreased expression of HNRNPA3 mRNA (PMID 29432896)
- [[the compound co-treated with Ethanol] results in increased abundance of [Particulate Matter co-treated with Polycyclic Aromatic Hydrocarbons]] which results in increased expression of HNRNPA3 mRNA (PMID 29432896)
- [[the compound co-treated with isobutyl alcohol] results in increased abundance of [Particulate Matter co-treated with Polycyclic Aromatic Hydrocarbons]] which results in increased expression of HNRNPA3 mRNA (PMID 29432896)
- [the compound results in increased abundance of [Particulate Matter co-treated with Polycyclic Aromatic Hydrocarbons]] which results in decreased expression of HNRNPA3 mRNA (PMID 29432896)
- [[the compound co-treated with Ethanol] results in increased abundance of [Particulate Matter co-treated with Polycyclic Aromatic Hydrocarbons]] which results in decreased expression of HNRNPK mRNA (PMID 29432896)
- [[the compound co-treated with isobutyl alcohol] results in increased abundance of [Particulate Matter co-treated with Polycyclic Aromatic Hydrocarbons]] which results in decreased expression of HNRNPK mRNA (PMID 29432896)

Compound: Gasoline (MeSH D005742)
